MKRN1 (Homo sapiens): relations recorded in Comparative Toxicogenomics Database
Pathway Commons computed the links between genes from records about chemicals. Many just mean that two genes share a chemical or a treatment in the cited papers.

MKRN1 has its expression controlled by INS [PMID 28628672]; NOG [PMID 27188386].
MKRN1 is affected by (-)-epigallocatechin 3-gallate [PMID 22079256]; 17beta-estradiol [PMID 31614463, 32622090]; 3-isobutyl-1-methyl-7H-xanthine [PMID 28628672]; Lactic Acid [PMID 30851411]; aflatoxin B1 [PMID 30157460]; all-trans-retinoic acid [PMID 23724009, 33167477]; benzo[a]pyrene [PMID 27901495]; bisphenol A [PMID 28628672]; chloropicrin [PMID 26352163]; cobalt dichloride [PMID 19320972, 19376846]; cyclosporin A [PMID 25562108, 27989131]; dexamethasone [PMID 28628672]; dorsomorphin [PMID 27188386]; doxorubicin [PMID 29803840]; ethyl methanesulfonate [PMID 23649840]; indometacin [PMID 28628672]; lead(0) [PMID 31636367]; methyl methanesulfonate [PMID 23649840, 26011545]; potassium chromate [PMID 22079256]; sunitinib [PMID 31533062]; tert-butyl hydroperoxide [PMID 15336504]; trichostatin A [PMID 26272509, 27188386]; urethane [PMID 28818685]; valproic acid [PMID 17292431, 23179753, 25192806, 25979313].